GalR regulon
Bifidobacterium angulatum DSM 20098, RegPrecise 3

Biological process: Galactose utilization
Regulator family: DeoR
Regulator locus tag: BIFANG_00824
Regulog: GalR - Bifidobacteriaceae
Regulator type: Transcription factor
Size: 1 genes in 1 operons
Method: comparative genomics reconstruction; positions are relative to the first gene's start codon

Regulated operons:
Operon galR
  Site: GCGTGCG-(3)-ATGTGCA at -18 (score 6.9)
  galR (BIFANG_00824): Transcriptional regulator of galactose metabolism, DeoR family
